MNXR152637: (3R)-3-hydroxyhexanoyl-[acyl-carrier-protein] hydro-lyase

Reaction: trans-Hex-2-enoyl-[acp] + H2O = (R)-3-Hydroxyhexanoyl-[acp]
Not balanced or not checked.
Compounds:
- trans-Hex-2-enoyl-[acp] (MNXM728714; chebi:10727), C6H9OS*, charge 0, SMILES [*]SC(=O)/C=C/CCC
- H2O (WATER; mnx:WATER), H2O, charge 0, SMILES [H]O[H]
- (R)-3-Hydroxyhexanoyl-[acp] (MNXM733049; chebi:326), C6H11O2S*, charge 0, SMILES [*]SC(=O)C[C@H](O)CCC
EC numbers: 2.3.1.-; 2.3.1.85 (fatty-acid synthase system); 2.3.1.86 (fatty-acyl-CoA synthase system); 4.2.1.59 (3-hydroxyacyl-[acyl-carrier-protein] dehydratase)

The same reaction in each source database:
- KEGG R04954 ((3R)-3-hydroxyhexanoyl-[acyl-carrier-protein] hydro-lyase): (3R)-3-Hydroxyhexanoyl-[acyl-carrier protein] <=> trans-Hex-2-enoyl-[acp] + H2O
